Reaction: ATP + D-Glucose <-> ADP + Glucose 6-phosphate (SABIO-RK)

Bos taurus: hexokinase (EC 2.7.1.1).
  D-Glucose + ATP => Glucose 6-phosphate + ADP; rate law Michaelis-Menten; recombinant; pH 7.4, 25 °C; concentration(D-Glucose) 1.6e-05 to 0.004 M, Km(D-Glucose) 3.2e-05 to 3.5e-05 M, concentration(ATP) 0.005 M
Brugia malayi: hexokinase (EC 2.7.1.1), Bm4678 (Q56VN6). Source: Molecular cloning and characterization of Brugia malayi hexokinase (PMID 18499511).
  D-Glucose + ATP => Glucose 6-phosphate + ADP; rate law Michaelis-Menten; recombinant; pH 7.6, 25 °C; Km(D-Glucose) 3.5e-05 ± 5e-06 M, concentration(unknown compound) 0.01 to 0.02 mg/ml, concentration(ATP) 0.01 M, concentration(D-Glucose) 4e-05 M
  D-Glucose + ATP => Glucose 6-phosphate + ADP; rate law Michaelis-Menten; recombinant; pH 7.6, 25 °C; concentration(D-Glucose) 4e-05 M, Km(ATP) 0.00109 ± 0.0005 M, concentration(ATP) 0.01 M, concentration(unknown compound) 0.01 to 0.02 mg/ml
  ATP + D-Glucose => ADP + Glucose 6-phosphate; rate law Noncompetitive inhibition; recombinant; pH 8.4, 25 °C; concentration(ATP) 0.01 M, Ki(ADP) 0.00055 M, concentration(D-Glucose) 4e-05 M, concentration(unknown compound) 0.01 to 0.02 mg/ml
  ATP + D-Glucose => Glucose 6-phosphate + ADP; inhibited by Diphosphate; rate law Mixed inhibition; recombinant; pH 8.4, 25 °C; concentration(D-Glucose) 4e-05 M, concentration(ATP) 0.01 to 0.02 mg/ml, Ki(Diphosphate) 9.92e-06 M, concentration(ATP) 0.01 M
Homo sapiens: hexokinase (EC 2.7.1.1).
  D-Glucose + ATP => ADP + Glucose 6-phosphate; rate law Michaelis-Menten; pH 7, 37 °C; Vmax 3.267e-05 ± 6.667e-06 katal g^-1, concentration(ATP) 5e-05 to 0.005 M, Km(ATP) 0.000696 ± 0.00018 M, concentration(D-Glucose) 0.005 M
  ATP + D-Glucose => ADP + Glucose 6-phosphate; rate law Michaelis-Menten; pH 7, 37 °C; concentration(ATP) 5e-05 to 0.005 M, Vmax 8.667e-06 ± 1.667e-06 katal g^-1, Km(ATP) 0.00099 ± 5e-05 M, concentration(D-Glucose) 0.005 M
  D-Glucose + ATP => Glucose 6-phosphate + ADP; rate law Michaelis-Menten; pH 7, 37 °C; concentration(D-Glucose) 5e-05 to 0.01 M, Km(D-Glucose) 0.000146 ± 1.2e-05 M, concentration(ATP) 0.01 M, Vmax 2.75e-05 ± 3e-06 katal g^-1
  D-Glucose + ATP => Glucose 6-phosphate + ADP; rate law Michaelis-Menten; pH 7, 37 °C; concentration(ATP) 0.01 M, Km(D-Glucose) 0.00018 ± 4e-05 M, Vmax 7.333e-06 ± 1.667e-06 katal g^-1, concentration(D-Glucose) 5e-05 to 0.01 M
Homo sapiens: hexokinase (EC 2.7.1.1), HK1 (P19367). Source: Purification, properties, and evidence for two subtypes of human placenta hexokinase type I (PMID 3341751).
  D-Glucose + ATP => Glucose 6-phosphate + ADP; tissue placenta; rate law Michaelis-Menten; pH 8.1, 37 °C; concentration(ATP) 0.005 M, concentration(D-Glucose) 0 to 0.005 M, Vmax 0.003209 mol s^-1 g^-1, Km(D-Glucose) 6e-05 M
  ATP + D-Glucose => Glucose 6-phosphate + ADP; tissue placenta; rate law Michaelis-Menten; pH 8.1, 37 °C; Km(ATP) 0.0006 M, concentration(ATP) 0 to 0.005 M, concentration(D-Glucose) 0.005 M, Vmax 0.003209 mol s^-1 g^-1
Homo sapiens: glucokinase (EC 2.7.1.2), GCK (P35557). Source: Glucose-induced conformational changes in glucokinase mediate allosteric regulation: transient kinetic analysis (PMID 16768451).
  D-Glucose + ATP => Glucose 6-phosphate + ADP; tissue B-cell
  D-Glucose + ATP => ADP + Glucose 6-phosphate; tissue B-cell
  ATP + D-Glucose => ADP + Glucose 6-phosphate; tissue B-cell
  ATP + D-Glucose => Glucose 6-phosphate + ADP; tissue B-cell; rate law Hill Cooperativity; recombinant; pH 8, 25 °C; Hill coefficient(D-Glucose) 1.3 ± 0.1, concentration(unknown compound) 1.9e-05 M, concentration(ATP) 0.002 M, concentration(D-Glucose) 0 to 0.05 M, S_half(D-Glucose) 0.0057 ± 0.0002 M, kcat 18 ± 1 s^-1
  ATP + D-Glucose => ADP + Glucose 6-phosphate; tissue B-cell; rate law Michaelis-Menten; recombinant; kcat 18 ± 1 s^-1, concentration(unknown compound) 1.9e-05 M, Km(ATP) 0.00018 ± 2e-05 M, concentration(ATP) 0 to 0.002 M, concentration(D-Glucose) 0.05 M, Kd(D-Glucose) 0.0019 ± 0.0001 M
  ATP + D-Glucose => ADP + Glucose 6-phosphate; tissue B-cell; rate law Michaelis-Menten; recombinant; pH 8, 25 °C; Kd(D-Glucose) 0.0045 ± 0.0002 M, kcat 38 ± 1 s^-1, concentration(ATP) 0 to 0.002 M, concentration(D-Glucose) 0.05 M, concentration(unknown compound) 1.9e-05 M, Km(ATP) 0.00014 ± 1e-05 M
  D-Glucose + ATP => ADP + Glucose 6-phosphate; tissue B-cell; rate law Hill Cooperativity; recombinant; concentration(unknown compound) 1.9e-05 M, concentration(D-Glucose) 0 to 0.05 M, S_half(D-Glucose) 0.0072 ± 0.0002 M, Hill coefficient(D-Glucose) 1.7 ± 0.1, kcat 38 ± 1 s^-1, concentration(ATP) 0.002 M
Rattus norvegicus: hexokinase (EC 2.7.1.1).
  D-Glucose + ATP => Glucose 6-phosphate + ADP; rate law Michaelis-Menten; 25 °C; Km(D-Glucose) 8.6e-05 ± 4.5e-05 M, concentration(D-Glucose) 1 M
  ATP + D-Glucose => ADP + Glucose 6-phosphate; rate law Michaelis-Menten; 25 °C; Km(D-Glucose) 5.9e-05 ± 2.2e-05 M, concentration(ATP) 0.0066 M
  ATP + D-Glucose => ADP + Glucose 6-phosphate; rate law Michaelis-Menten; 25 °C; concentration(D-Glucose) 0.005 M, Km(ATP) 0.00044 ± 8e-05 M, concentration(ATP) 0.0066 M
  Glucose 6-phosphate + ADP => ATP + D-Glucose; rate law Michaelis-Menten; 25 °C; Km(ADP) 1.2e-05 ± 4e-06 M, concentration(ADP) 0.03 M
  ATP + D-Glucose => ADP + Glucose 6-phosphate; rate law Michaelis-Menten; 25 °C; Km(D-Glucose) 7.8e-05 ± 3.5e-05 M, concentration(D-Glucose) 1 M
  Glucose 6-phosphate + ADP => D-Glucose + ATP; rate law Michaelis-Menten; 25 °C; Km(ADP) 1.7e-05 ± 1.1e-05 M, concentration(ADP) 0.03 M
  ATP + D-Glucose => ADP + Glucose 6-phosphate; rate law Michaelis-Menten; recombinant; pH 7.4, 25 °C; Km(D-Glucose) 3.9e-05 to 4e-05 M, concentration(D-Glucose) 1.6e-05 to 0.004 M, concentration(ATP) 0.005 M
  ATP + D-Glucose => ADP + Glucose 6-phosphate; rate law Michaelis-Menten; recombinant; pH 7.4, 25 °C; Km(D-Glucose) 0.000129 to 0.000137 M, concentration(D-Glucose) 1.6e-05 to 0.004 M, concentration(ATP) 0.005 M
Saccharomyces cerevisiae: hexokinase (EC 2.7.1.1). Source: Phosphorylated aminosugars: synthesis, properties, and reactivity in enzymatic reactions (PMID 1827991).
  D-Glucose + ATP => ADP + Glucose 6-phosphate; inhibited by 6-Aminoglucose; rate law Competitive inhibition; pH 9, 25 °C; Km(D-Glucose) 0.00025 ± 1e-05 M, Ki(6-Aminoglucose) 0.00165 ± 8e-05 M, concentration(ATP) 0.004 M
  ATP + D-Glucose => ADP + Glucose 6-phosphate; inhibited by 6-Aminoglucose; rate law Competitive inhibition; pH 10, 25 °C; Km(D-Glucose) 0.00031 ± 4e-05 M, Ki(6-Aminoglucose) 0.0024 ± 0.0003 M, concentration(ATP) 0.004 M
  ATP + D-Glucose => ADP + Glucose 6-phosphate; inhibited by 6-Aminoglucose; rate law Competitive inhibition; pH 8.2, 25 °C; Ki(6-Aminoglucose) 0.0047 ± 0.0001 M, Km(D-Glucose) 0.000283 ± 9e-06 M, concentration(ATP) 0.004 M
Saccharomyces cerevisiae: hexokinase (EC 2.7.1.1). Source: A new regulatory principle for in vivo biochemistry: pleiotropic low affinity regulation by the adenine nucleotides--illustrated for the glycolytic enzymes of Saccharomyces cerevisiae (PMID 23856461).
  D-Glucose + ATP => Glucose 6-phosphate + ADP; rate law Michaelis-Menten; pH 6.8, 30 °C; concentration(D-Glucose) 0 to 0.01 M, Vmax 2.417e-05 ± 1.433e-06 mol s^-1 g^-1, Km(D-Glucose) 0.0001 ± 1.2e-05 M, concentration(ATP) 0.003 M
  D-Glucose + ATP => Glucose 6-phosphate + ADP; rate law Michaelis-Menten; pH 6.8, 30 °C; Vmax 2.417e-05 ± 1.433e-06 mol s^-1 g^-1, concentration(ATP) 0 to 0.003 M, Km(ATP) 0.00037 ± 2.5e-05 M, concentration(D-Glucose) 0.01 M
  D-Glucose + ATP => Glucose 6-phosphate + ADP; activated by Mg2+; rate law Uncompetitive substrate inhibition; pH 6.8, 30 °C; concentration(D-Glucose) 0 to 0.01 M, concentration(Mg2+) 0.0001 to 0.01 M, concentration(ATP) 0.0001 to 0.01 M, Ki(ATP) 0.012 ± 0.00018 M
  D-Glucose + ATP => Glucose 6-phosphate + ADP; activated by Mg2+; rate law Uncompetitive product inhibition; pH 6.8, 30 °C; concentration(D-Glucose) 0 to 0.01 M, Ki(ADP) 0.0072 ± 0.0011 M, concentration(Mg2+) 0.0001 to 0.01 M, concentration(ATP) 0.003 M, concentration(ADP) 0.0001 to 0.01 M
  D-Glucose + ATP => Glucose 6-phosphate + ADP; activated by Mg2+; inhibited by AMP; rate law Uncompetitive inhibition; pH 6.8, 30 °C; concentration(D-Glucose) 0 to 0.01 M, concentration(AMP) 0.0001 to 0.01 M, concentration(Mg2+) 0.0001 to 0.01 M, concentration(ATP) 0.003 M, Ki(AMP) 0.027 ± 0.0036 M
  ATP + D-Glucose => ADP + Glucose 6-phosphate; activated by Mg2+; rate law Mixed product inhibition; pH 6.8, 30 °C; concentration(D-Glucose) 0.01 M, concentration(ADP) 0.0001 to 0.01 M, concentration(Mg2+) 0.0001 to 0.01 M, Ki(ADP) 0.0079 ± 0.0011 M, concentration(ATP) 0 to 0.003 M, Ki(ADP) 0.0054 ± 0.0012 M
  ATP + D-Glucose => Glucose 6-phosphate + ADP; activated by Mg2+; inhibited by AMP; rate law Competitive inhibition; pH 6.8, 30 °C; concentration(AMP) 0.0001 to 0.01 M, concentration(Mg2+) 0.0001 to 0.01 M, Ki(AMP) 0.0055 ± 0.00079 M, concentration(ATP) 0 to 0.003 M, concentration(D-Glucose) 0.01 M
Schistosoma mansoni: hexokinase (EC 2.7.1.1), Q26609. Source: Purification and characterization of the hexokinase from Schistosoma mansoni, expressed in Escherichia coli (PMID 8936600).
  D-Glucose + ATP => Glucose 6-phosphate + ADP; recombinant; pH 8.5; concentration(D-Glucose) 0.0033 M, Km(D-Glucose) 0.000128 ± 1e-05 M, concentration(ATP) 0.0066 M, Km(ATP) 0.000927 ± 4.1e-05 M
  ATP + D-Glucose => Glucose 6-phosphate + ADP; inhibited by 1,5-Anhydroglucitol 6-phosphate; rate law Competitive inhibition; recombinant; pH 8.5; Ki(1,5-Anhydroglucitol 6-phosphate) 0.000418 to 0.000587 M, concentration(D-Glucose) 0.0033 M
  ATP + D-Glucose => ADP + Glucose 6-phosphate; rate law Competitive product inhibition; recombinant; pH 8.5; Ki(Glucose 6-phosphate) 0.000124 to 0.000193 M, concentration(D-Glucose) 0.0033 M
Schizosaccharomyces pombe: hexokinase (EC 2.7.1.1), hxk1 (Q09756). Source: Schizosaccharomyces pombe possesses an unusual and a conventional hexokinase: biochemical and molecular characterization of both hexokinases (PMID 8549830).
  D-Glucose + ATP => ADP + Glucose 6-phosphate; recombinant; Km(ATP) 0.0032 M, concentration(ATP) 0.001 M, concentration(D-Glucose) 0.01 M, Km(D-Glucose) 0.0084 M
Trypanosoma cruzi: hexokinase (EC 2.7.1.1), HK (Q8ST54). Source: Molecular and biochemical characterization of hexokinase from Trypanosoma cruzi (PMID 12615324).
  D-Glucose + ATP => Glucose 6-phosphate + ADP; tissue epimastigote; rate law Michaelis-Menten; pH 7.5; Km(D-Glucose) 4.3e-05 ± 8e-06 M, concentration(ATP) 0.0053 M, kcat 1136 s^-1, kcat/Km(D-Glucose) 2.633e+07 M^-1 s^-1, concentration(D-Glucose) 1.4e-05 to 0.0004 M
  ATP + D-Glucose => Glucose 6-phosphate + ADP; tissue epimastigote; rate law Michaelis-Menten; pH 7.5; concentration(ATP) 1e-05 to 0.002 M, kcat 1136 s^-1, Km(ATP) 0.00032 ± 0.000103 M, concentration(D-Glucose) 0.004 M
  D-Glucose + ATP => ADP + Glucose 6-phosphate; tissue epimastigote; rate law Michaelis-Menten; recombinant; pH 7.5; Km(D-Glucose) 0.000203 ± 2.1e-05 M, concentration(ATP) 0.0053 M, kcat/Km(D-Glucose) 1.362e+06 M^-1 s^-1, concentration(D-Glucose) 1.4e-05 to 0.0004 M, kcat 276.4 s^-1
  ATP + D-Glucose => ADP + Glucose 6-phosphate; tissue epimastigote; rate law Michaelis-Menten; recombinant; pH 7.5; kcat 276.4 s^-1, concentration(D-Glucose) 0.004 M, concentration(ATP) 1e-05 to 0.002 M, Km(ATP) 0.000526 ± 9.7e-05 M
  ATP + D-Glucose => Glucose 6-phosphate + ADP; tissue epimastigote; rate law Michaelis-Menten; recombinant; pH 7.5; kcat/Km(D-Glucose) 5.25e+06 M^-1 s^-1, Km(D-Glucose) 6e-05 ± 1e-05 M, concentration(ATP) 0.0053 M, kcat 315.2 s^-1, concentration(D-Glucose) 1.4e-05 to 0.0004 M
  ATP + D-Glucose => Glucose 6-phosphate + ADP; tissue epimastigote; rate law Michaelis-Menten; recombinant; pH 7.5; Km(ATP) 0.00038 ± 8.7e-05 M, concentration(ATP) 1e-05 to 0.002 M, concentration(D-Glucose) 0.004 M, kcat 315.2 s^-1
  ATP + D-Glucose => ADP + Glucose 6-phosphate; tissue epimastigote; rate law Product inhibition; pH 7.5; concentration(D-Glucose) 0.004 M, kcat 1136 s^-1, concentration(ATP) 0.0053 M, Ki(ADP) 0.0013 M
  ATP + D-Glucose => Glucose 6-phosphate + ADP; tissue epimastigote; rate law Product inhibition; recombinant; pH 7.5; concentration(D-Glucose) 0.004 M, Ki(ADP) 0.0015 M, concentration(ATP) 0.0053 M, kcat 276.4 s^-1
  D-Glucose + ATP => ADP + Glucose 6-phosphate; tissue epimastigote; inhibited by Diphosphate; rate law Mixed inhibition; recombinant; pH 7.5; concentration(Diphosphate) 0 to 0.007 M, Ki(Diphosphate) 0.0007 M, kcat 276.4 s^-1, concentration(ATP) 0.0053 M, concentration(D-Glucose) 0.004 M
  ATP + D-Glucose => Glucose 6-phosphate + ADP; tissue epimastigote; inhibited by Diphosphate; rate law Mixed inhibition; pH 7.5; concentration(Diphosphate) 0 to 0.007 M, kcat 1136 s^-1, concentration(ATP) 0.0053 M, concentration(D-Glucose) 0.004 M, Ki(Diphosphate) 0.0005 M